1,4-dihydroxy-2-naphthoate biosynthesis in Listeria monocytogenes serotype 4b (strain F2365)

Class: Quinol/quinone metabolism

Sub-pathway: 1,4-dihydroxy-2-naphthoate from chorismate
Step 2 of 7: 2-succinyl-5-enolpyruvyl-6-hydroxy-3-cyclohexene-1-carboxylate synthase, gene menD (LMOf2365_1699), UniProt Q71YZ2, EC 2.2.1.9
  isochorismate + 2-oxoglutarate + H(+) = 5-enolpyruvoyl-6-hydroxy-2-succinyl-cyclohex-3-ene-1-carboxylate + CO2 [RHEA:25593]
  Cofactors: Mg(2+), Mn(2+), thiamine diphosphate
  Evidence for the pathway: by sequence model
Step 5 of 7: 2-succinylbenzoate--CoA ligase, gene menE (LMOf2365_1696), UniProt Q71YZ5, EC 6.2.1.26
  2-succinylbenzoate + ATP + CoA = 2-succinylbenzoyl-CoA + AMP + diphosphate [RHEA:17009]
  Evidence for the pathway: by sequence model
